Regulon: CelR regulon
Species: Streptococcus gallolyticus UCN34
Database: RegPrecise 3
Biological process: Cellobiose utilization
Effector: CelB, cellobiose-specific PTS component EIIB; HPr, phosphocarrier protein
Regulator family: BglG
Regulator locus tag: GALLO_1212
Regulog: CelR - Streptococcaceae
Regulator type: Transcription factor
Regulation mode: repressor
Size: 6 genes in 2 operons
Method: comparative genomics reconstruction; positions are relative to the first gene's start codon

Regulated operons:
Operon bglA
  Site: TTTCCTAATAACTTAGGAAA at -87 (score 5.4)
  bglA (GALLO_1217): 6-phospho-beta-glucosidase (EC 3.2.1.86)
Operon celB-celR-celA-PF06570-celD
  Site: TTTCCTTATCAAAGAGGAAA at -93 (score 5.9)
  celB (GALLO_1213): Cellobiose-specific PTS, component EIIB
  celR (GALLO_1212): Cellobiose utilization transcriptional regulator CelR, BglG family
  celA (GALLO_1211): Cellobiose-specific PTS, component EIIA
  PF06570 (GALLO_1210): Hypothetical membrane protein, PF06570 family
  celD (GALLO_1209): Cellobiose-specific PTS, component EIIC
